A KEGG ortholog group

## Pathways
* C-type lectin receptor signaling pathway (map04625)
* Hepatitis B (map05161)
* Viral carcinogenesis (map05203)

## Functional classification
* KEGG Orthology (KO) > Brite Hierarchies > Protein families: genetic information processing > Transcription factors
* Transcription factors > Eukaryotic type > Zinc finger > Cys2His2 SP/KLF family and related proteins

This ortholog is early growth response protein 3.
KEGG ortholog K12497
Symbol: EGR3

## Genes in model organisms
* Homo sapiens (human): EGR3
* Mus musculus (house mouse): Egr3
* Rattus norvegicus (rat): Egr3
* Danio rerio (zebrafish): egr3

## References
* Fang F et al. Early growth response 3 (Egr-3) is induced by transforming growth factor-beta and regulates fibrogenic responses. Am J Pathol 183:1197-208 (2013) doi:10.1016/j.ajpath.2013.06.016
* Patwardhan S et al. EGR3, a novel member of the Egr family of genes encoding immediate-early transcription factors. Oncogene 6:917-28 (1991) PMID:1906159
